Prephenate biosynthesis in Shigella flexneri

Class: Metabolic intermediate biosynthesis

Sub-pathway: prephenate from chorismate
Step 1 of 1: Bifunctional chorismate mutase/prephenate dehydratase, gene pheA (SF2659), UniProt P0A9K0, EC 5.4.99.5, 4.2.1.51
  chorismate = prephenate [RHEA:13897]
  prephenate + H(+) = 3-phenylpyruvate + CO2 + H2O [RHEA:21648]
  Location: Cytoplasm
  Function: Catalyzes the Claisen rearrangement of chorismate to prephenate and the decarboxylation/dehydration of prephenate to phenylpyruvate.
  Evidence for the pathway: by similarity
